The endothelial cell and monocyte in early stages of atherosclerosis: potential mechanisms of milk derived bioactive peptides
Milk‐derived bioactive peptides and their health promoting effects: a potential role in atherosclerosis. Simone Marcone, et al. Br J Clin Pharmacol. 2017 Jan;83(1):152-162. PMC5338169, Figure 2

The role of the endothelial cell and monocyte in early stages of atherosclerosis: potential mechanisms of milk derived bioactive peptides. Activated ECs express selectins (P‐selectin and E‐selectin) and cell adhesion molecules (VCAM‐1 and ICAM‐1), which mediate the rolling and firm adhesion of the monocyte along the vessel wall. Firmly adhered monocytes undergo transendothelial monocyte migration from the lumen to the intima in response to chemokines such as MCP‐1. Upon entering the underlying intima the monocyte is exposed to the growth factor MCS‐F, which differentiates the monocyte into a macrophage. Macrophage differentiation results in the up‐regulation of the scavenger receptors, CD36 and SRA1, which are necessary for the subsequent formation of foam cells following the uptake of ox‐LDL and other modified lipids. Bioactive peptides have anti‐inflammatory effects on ECs by inhibiting activation of the NF‐κB pathway in a PPARγ dependent manner, and by modifying the expression of CCR2 and TLR4 receptors in monocytes

Possible Homo sapiens genes, matched automatically to the figure's text: TLR4, CCR2, CD36
